Reaction: taurine (MNXM282) + (5-L-Glutamyl)-peptide (MNXM741393) = glutaurine (MNXM38125) + Peptide (MNXM729066)
Not balanced or not checked.

The same reaction in each source database:
- ModelSEED: Taurine + (5-L-Glutamyl)-peptide = 5-Glutamyl-taurine + Peptide

Names: (5-L-glutamyl)-peptide:taurine 5-glutamyltransferase; R01687; gamma-glutamyltransferase
EC numbers: 2.3.2.2 (gamma-glutamyltransferase)
Source identifiers: ModelSEED rxn06025
MetaNetX MNXR147394
